ArgR regulon
Streptococcus equi subsp. zooepidemicus MGCS10565, RegPrecise 3

Biological process: Arginine biosynthesis; Arginine degradation
Effector: Arginine
Regulator family: ArgR
Regulator locus tag: Sez_0566, Sez_1885, Sez_0621
Regulog: ArgR - Streptococcaceae
Regulator type: Transcription factor
Regulation mode: repressor, activator
Size: 11 genes in 4 operons
Method: comparative genomics reconstruction; positions are relative to the first gene's start codon

Regulated operons:
Operon arcA-yaaT-arcB-arcD-arcT-arcC
  Site: AATTTATAAATATAAGAT at -223 (score 4.6)
  arcA (Sez_0568): Arginine deiminase (EC 3.5.3.6)
  yaaT (Sez_0569): Acetyltransferase (EC 2.3.1.-)
  arcB (Sez_0570): Ornithine carbamoyltransferase (EC 2.1.3.3)
  arcD (Sez_0571): Arginine/ornithine antiporter
  arcT (Sez_0572): acetylornithine deacetylase/Succinyl-diaminopimelate desuccinylase
  arcC (Sez_0573): Carbamate kinase (EC 2.7.2.2)
Operon artQ-artQ-artM
  Sites: ATTGTATCAATATTCATT at -71 (score 4.9); ATGGTATAATTATATCTA at -51 (score 4)
  artQ (Sez_0609): Arginine ABC transporter, permease protein
  artQ (Sez_0610): Arginine ABC transporter, permease protein
  artM (Sez_0611): Arginine ABC transporter, ATP-binding protein
Operon argR1
  Site: AGAGGATAATTATACATT at -31 (score 5.6)
  argR1 (Sez_1885): Arginine metabolism transcriptional regulator ArgR, ArgR family
Operon artP
  Sites: ATTGAATAATAATGCAAT at -57 (score 5.3); AAGGAATAATTATAACAT at -16 (score 4.4)
  artP (Sez_0831): Arginine ABC transporter, substrate-binding protein
